# References for The Endomembrane Morphogenesis TMEM170A (TMEM170A) Family (TC 8.A.70)

Christodoulou, A., R. Santarella-Mellwig, N. Santama, and I.W. Mattaj. (2016). Transmembrane protein TMEM170A is a novel regulator of ER and NE morphogenesis in human cells. J Cell Sci. [Epub: Ahead of Print]